Organism: Mus musculus
Source: miRTarBase
Content: experimentally tested microRNA to target interactions; genes are those of the organism named

Weak evidence from HITS-CLIP聽, PMID 24038734 (2):
Dmpk Rgs4

microRNA: hsa-miR-107
